Ddn (MGI:MGI:108101)
Organism: Mus musculus
Type: Gene Ontology causal activity model

Annotated activities:
- Ddn has DNA-binding transcription factor activity, RNA polymerase II-specific [GO_REF:0000008]
- Ddn has RNA polymerase II cis-regulatory region sequence-specific DNA binding [GO_REF:0000008]
- Ddn acts causally upstream of or within positive regulation of transcription by RNA polymerase II [GO_REF:0000008]
Other statements:
- Ddn (located in dendrite) [GO_REF:0000008]
- Ddn (located in nucleus (part of podocyte)) [PMID 21911934]
- Ddn (located in plasma membrane (part of podocyte; part of glomerular tuft)) [PMID 21911934]